TBL3: innate immunity interactions
Curated in InnateDB. Organism: Homo sapiens.

- EEB physically associates with TBL3 (physical association). anti bait coimmunoprecipitation, epithelial cell, prostate gland, PMID 24457600